Organism: Chlorobium phaeobacteroides (strain BS1)

Member: 7-cyano-7-deazaguanine synthase, gene queC (Cphamn1_0784), UniProt B3ENV8, EC 6.3.4.20
  7-carboxy-7-carbaguanine + NH4(+) + 2 ATP => 7-cyano-7-carbaguanine + 2 AMP + 2 diphosphate + 2 H(+) [RHEA:27982]
  7-carboxy-7-carbaguanine + ATP + H(+) => 7-carboxyadenylyl-7-carbaguanine + diphosphate [RHEA:85175]
  7-carboxyadenylyl-7-carbaguanine + NH4(+) => 7-amido-7-carbaguanine + AMP + 2 H(+) [RHEA:85179]
  7-amido-7-carbaguanine + ATP => 7-iminomethyladenylyl-7-carbaguanine + diphosphate [RHEA:85183]
  7-iminomethyladenylyl-7-carbaguanine => 7-cyano-7-carbaguanine + AMP + H(+) [RHEA:85187]
  Cofactors: Zn(2+)
  Evidence for the pathway: by sequence model

Pathway: 7-cyano-7-deazaguanine biosynthesis (purine metabolism) in Chlorobium phaeobacteroides (strain BS1).
